Prkab1
Mus musculus, iPTMnet

Note: the organism is that of the substrates

Substrates (phosphorylation sites) (1):
- Prkab1 (protein kinase, AMP-activated, beta 1 non-catalytic subunit): S108 (UniProt); PMID 19131326
